Organism: Homo sapiens
Source: ICELLNET v2

Ligand -> receptor pairs (+ joins subunits):
CD70 -> CD27 (PMID 8120384, 26697006)
CD40LG -> CD40 (PMID 11163401)
BTLA -> TNFRSF14 (PMID 15568026, 12796776)
CD160 -> TNFRSF14 (PMID 21959263, 18193050)
TNFSF18 -> TNFRSF18 (PMID 11239407)
TNFSF4 -> TNFRSF4 (PMID 11239407)
TNFSF9 -> TNFRSF9 (PMID 11239407)

Ligand-side genes: BTLA (B- and T-lymphocyte attenuator); CD160 (CD160 antigen); CD40LG (CD40 ligand); CD70 (CD70 antigen); TNFSF18 (Tumor necrosis factor ligand superfamily member 18); TNFSF4 (Tumor necrosis factor ligand superfamily member 4); TNFSF9 (Tumor necrosis factor ligand superfamily member 9)
Receptor genes: CD27 (CD27 antigen); CD40 (Tumor necrosis factor receptor superfamily member 5); TNFRSF14 (Tumor necrosis factor receptor superfamily member 14); TNFRSF18 (Tumor necrosis factor receptor superfamily member 18); TNFRSF4 (Tumor necrosis factor receptor superfamily member 4); TNFRSF9 (Tumor necrosis factor receptor superfamily member 9)

Signalling family: Checkpoint: TNF